References for The Peptide Translocating Syndecan (Syndecan) Family (TC 9.A.35)

Addi, C., A. Presle, S. Frémont, F. Cuvelier, M. Rocancourt, F. Milin, S. Schmutz, J. Chamot-Rooke, T. Douché, M. Duchateau, Q. Giai Gianetto, A. Salles, H. Ménager, M. Matondo, P. Zimmermann, N. Gupta-Rossi, and A. Echard. (2020). The Flemmingsome reveals an ESCRT-to-membrane coupling via ALIX/syntenin/syndecan-4 required for completion of cytokinesis. Nat Commun 11: 1941.
Baietti, M.F., Z. Zhang, E. Mortier, A. Melchior, G. Degeest, A. Geeraerts, Y. Ivarsson, F. Depoortere, C. Coomans, E. Vermeiren, P. Zimmermann, and G. David. (2012). Syndecan-syntenin-ALIX regulates the biogenesis of exosomes. Nat. Cell Biol. 14: 677-685.
Chen, J., F. Wang, C. He, and S.Z. Luo. (2021). Multiple dimerizing motifs at different locations modulate the dimerization of the syndecan transmembrane domains. J Mol Graph Model 106: 107938.
Gopal, S., A. Amran, A. Elton, L. Ng, and R. Pocock. (2021). A somatic proteoglycan controls Notch-directed germ cell fate. Nat Commun 12: 6708.
Guo, S., X. Wu, T. Lei, R. Zhong, Y. Wang, L. Zhang, Q. Zhao, Y. Huang, Y. Shi, and L. Wu. (2021). The Role and Therapeutic Value of Syndecan-1 in Cancer Metastasis and Drug Resistance. Front Cell Dev Biol 9: 784983.
Hudák, A., A. Letoha, L. Szilák, and T. Letoha. (2021). Contribution of Syndecans to the Cellular Entry of SARS-CoV-2. Int J Mol Sci 22:.
Letoha T., Keller-Pinter A., Kusz E., Kolozsi C., Bozso Z., Toth G., Vizler C., Olah Z. and Szilak L. (2010). Cell-penetrating peptide exploited syndecans. Biochim Biophys Acta. 1798(12):2258-65.
Ricard-Blum, S. and J.R. Couchman. (2023). Conformations, interactions and functions of intrinsically disordered syndecans. Biochem Soc Trans 51: 1083-1096.
Stepp, M.A., S. Pal-Ghosh, G. Tadvalkar, and A. Pajoohesh-Ganji. (2015). Syndecan-1 and Its Expanding List of Contacts. Adv Wound Care (New Rochelle) 4: 235-249.
Sundberg, E.L., Y. Deng, and C.G. Burd. (2019). Syndecan-1 Mediates Sorting of Soluble Lipoprotein Lipase with Sphingomyelin-Rich Membrane in the Golgi Apparatus. Dev Cell. [Epub: Ahead of Print]
Ugarte, G., C. Santander, and E. Brandan. (2010). Syndecan-4 and beta1 integrin are regulated by electrical activity in skeletal muscle: Implications for cell adhesion. Matrix Biol 29: 383-392.